# hsa-miR-6715b-3p

Organism: Mus musculus
Source: miRTarBase
Content: experimentally tested microRNA to target interactions; genes are those of the organism named

Weak evidence from HITS-CLIP聽, PMID 24038734 (1):
Tgfbr3
